Organism: Homo sapiens
Source: UniProt location, location

Members (5431):
1. 113, 2, A1CF, AAAS, AARS1, AATF, ABCF1, ABHD14B, ABI1, ABI2, ABITRAM, ABL1, ABRAXAS1, ABRAXAS2, ABT1, ACBD6, ACD, ACHE, ACIN1, ACOT13, ACP3, ACSS2, ACTB, ACTL6A, ACTL6B, ACTL7A, ACTN4, ACTR2, ACTR3, ACTR5, ACTR6, ACTR8, ACTRT1, ACTRT3, ADAD1, ADAD2, ADAP1, ADAR, ADARB1, ADARB2, ADCY10, ADI1, ADIG, ADIRF, ADK, ADNP, ADNP2, ADPRS, ADRM1, AEBP1
2. AEBP2, AEN, AFF1, AFF3, AFF4, AFG2B, AFMID, AGAP2, AGBL5, AGER, AGFG1, AGO2, AGTPBP1, AHCTF1, AHCY, AHDC1, AHNAK, AHNAK2, AHR, AHRR, AICDA, AIFM1, AIFM2, AIM2, AIMP1, AIMP2, AIPL1, AIRE, AIRIM, AJUBA, AK6, AK9, AKAP13, AKAP7, AKAP8, AKAP8L, AKIP1, AKIRIN1, AKIRIN2, AKNA, AKT1, AKT2, AKT3, ALDH7A1, ALKBH1, ALKBH2, ALKBH3, ALKBH4, ALKBH6, ALKBH8
3. ALOX15B, ALPK3, ALX1, ALX3, ALX4, ALYREF, AMBRA1, AMER1, AMIGO2, AMMECR1, ANAPC11, ANAPC13, ANAPC16, ANAPC4, ANAPC5, ANAPC7, ANG, ANHX, ANKLE1, ANKRD1, ANKRD11, ANKRD12, ANKRD16, ANKRD17, ANKRD2, ANKRD23, ANKRD28, ANKRD31, ANKRD33, ANKRD34B, ANKRD37, ANKRD49, ANKRD54, ANKS1B, ANLN, ANP32A, ANP32B, ANP32E, ANXA1, ANXA11, AOPEP, AP5Z1, APBA1, APBB1, APBB3, APEX1, APEX2, API5, APLF, APLP2
4. APOBEC1, APOBEC3A, APOBEC3B, APOBEC3C, APOBEC3G, APOBEC3H, APPBP2, APPL1, APPL2, APTX, AQR, AR, ARB2A, ARFGEF1, ARGFX, ARGLU1, ARHGAP11A, ARHGAP19, ARHGAP22, ARHGAP35, ARHGAP39, ARHGEF5, ARID1A, ARID1B, ARID2, ARID3A, ARID3B, ARID3C, ARID4A, ARID4B, ARID5A, ARID5B, ARIH1, ARIH2, ARK2C, ARK2N, ARL2, ARL2BP, ARL3, ARL4A, ARL4D, ARL6IP4, ARMC12, ARMC5, ARMC8, ARMCX3, ARNT, ARNT2, ARPC1A, ARPC1B
5. ARPC2, ARPC3, ARPC4, ARPC5, ARRB1, ARRB2, ARVCF, ARX, ASB10, ASCC1, ASCC2, ASCC3, ASCL1, ASCL2, ASCL3, ASCL4, ASCL5, ASF1A, ASF1B, ASH1L, ASH2L, ASPA, ASPM, ASPSCR1, ASXL1, ASXL2, ASXL3, ATAD2, ATAD2B, ATAD5, ATE1, ATF1, ATF2, ATF3, ATF4, ATF5, ATF6B, ATF7, ATF7IP, ATF7IP2, ATM, ATMIN, ATN1, ATOH1, ATOH7, ATOH8, ATOSA, ATOSB, ATR, ATRIP
6. ATRX, ATXN1, ATXN1L, ATXN3, ATXN3L, ATXN7, ATXN7L3, ATXN8, AUNIP, AURKAIP1, AURKB, AURKC, AUTS2, AXIN1, AZIN1, AZIN2, B9D2, BABAM1, BABAM2, BACC1, BACH1, BACH2, BAG1, BAG3, BAG6, BAHD1, BANF1, BANF2, BANP, BAP1, BARD1, BARHL1, BARHL2, BARX1, BARX2, BATF, BATF2, BATF3, BAX, BAZ1A, BAZ1B, BAZ2A, BAZ2B, BBX, BCAS2, BCAS3, BCCIP, BCL11A, BCL11B, BCL2L13
7. BCL3, BCL6, BCL6B, BCL9, BCL9L, BCLAF1, BCOR, BCORL1, BDP1, BEND2, BEND3, BEND6, BEX1, BEX2, BEX3, BEX4, BHLHA15, BHLHA9, BHLHE22, BHLHE23, BHLHE40, BHLHE41, BHMT, BICD2, BICRA, BIN1, BIRC2, BIRC3, BIRC5, BIRC7, BIVM, BLCAP, BLM, BLZF1, BMAL1, BMAL2, BMI1, BMP2K, BMS1, BNC1, BNC2, BOK, BOLA2, BOP1, BPTF, BRAF, BRAT1, BRCA1, BRCA2, BRCC3
8. BRD1, BRD10, BRD2, BRD3, BRD4, BRD7, BRD8, BRD9, BRDT, BRF1, BRF2, BRIP1, BRIX1, BRMS1, BRMS1L, BRPF1, BRPF3, BRSK1, BRWD1, BSX, BTAF1, BTBD10, BTBD18, BTBD3, BTBD7, BTBD8, BTF3, BTK, BTRC, BUB1, BUB1B, BUB3, BUD13, BUD23, BUD31, BYSL, C0HM83, C11orf54, C19orf84, C1D, C1QBP, C1orf174, C2CD4A, C2CD4B, C2orf49, C6orf89, C9orf72, C9orf78, CA9, CABIN1
9. CABLES1, CACTIN, CACYBP, CAD, CALCOCO1, CALML6, CAMK1, CAMK1D, CAMK2N2, CAMK4, CAMKK1, CAMKK2, CAMKMT, CAMTA1, CAMTA2, CAND1, CAND2, CAPG, CAPN3, CAPN7, CARD19, CARD8, CARF, CARM1, CARNMT1, CASC3, CASK, CASP14, CASP6, CASP7, CASP8, CASP8AP2, CASZ1, CATIP, CAV2, CAVIN1, CBFA2T2, CBFA2T3, CBFB, CBLL1, CBS, CBX1, CBX2, CBX3, CBX4, CBX5, CBX6, CBX7, CBX8, CBY1
10. CC2D1A, CC2D1B, CCAR2, CCDC106, CCDC110, CCDC117, CCDC134, CCDC174, CCDC59, CCDC62, CCDC85B, CCDC86, CCDC89, CCDC97, CCER1, CCHCR1, CCNA1, CCNA2, CCNB1, CCNB1IP1, CCNB3, CCNC, CCND1, CCND2, CCND3, CCNDBP1, CCNE1, CCNE2, CCNF, CCNG1, CCNH, CCNK, CCNL1, CCNL2, CCNO, CCNP, CCNT1, CCNT2, CCNY, CD274, CD2BP2, CDADC1, CDAN1, CDC14A, CDC14B, CDC25C, CDC26, CDC27, CDC34, CDC40
11. CDC45, CDC5L, CDC6, CDC7, CDC73, CDCA2, CDCA4, CDCA5, CDCA7, CDCA7L, CDCA8, CDIN1, CDK1, CDK11A, CDK11B, CDK12, CDK14, CDK19, CDK2, CDK20, CDK2AP1, CDK2AP2, CDK4, CDK5, CDK5RAP3, CDK6, CDK7, CDK8, CDK9, CDKL1, CDKL2, CDKL5, CDKN1A, CDKN1B, CDKN1C, CDKN2A, CDKN2AIP, CDKN2D, CDT1, CDX1, CDX2, CDX4, CDY1, CDY2A, CDYL, CDYL2, CEBPA, CEBPB, CEBPD, CEBPE
12. CEBPG, CEBPZ, CECR2, CELF1, CELF2, CELF3, CELF4, CELF5, CELF6, CEMIP, CEMP1, CENPA, CENPB, CENPBD1P, CENPC, CENPH, CENPI, CENPK, CENPL, CENPM, CENPN, CENPO, CENPP, CENPQ, CENPS, CENPT, CENPU, CENPV, CENPW, CENPX, CEP162, CEP164, CEP290, CEP350, CEP57, CEP85, CERKL, CETN2, CETN3, CFAP20, CFAP299, CFAP36, CFAP68, CFTR, CGAS, CGGBP1, CGRRF1, CHAF1A, CHAF1B, CHAMP1
13. CHCHD1, CHCHD2, CHCHD3, CHCT1, CHD1, CHD1L, CHD2, CHD3, CHD4, CHD5, CHD6, CHD7, CHD8, CHD9, CHEK1, CHEK2, CHFR, CHP1, CHP2, CHRAC1, CHTF18, CHTF8, CHTOP, CHUK, CIAO2B, CIAPIN1, CIART, CIB1, CIBAR1, CIC, CIDEA, CIDEC, CIITA, CILK1, CINP, CIPC, CIRBP, CITED1, CITED2, CITED4, CIZ1, CLASRP, CLIC1, CLIC3, CLIC4, CLK1, CLK2, CLK3, CLK4, CLNS1A
14. CLOCK, CLP1, CLSPN, CLUAP1, CMAS, CMIP, CMPK1, CMTM8, CMTR1, CMTR2, CMYA5, CNBP, CNOT1, CNOT10, CNOT11, CNOT2, CNOT3, CNOT4, CNOT6, CNOT6L, CNOT7, CNOT8, CNOT9, CNTD1, COIL, COMMD1, COMMD10, COMMD3, COMMD4, COMMD5, COMMD6, COMMD8, COMMD9, COPRS, COPS2, COPS3, COPS4, COPS5, COPS6, COPS7A, COPS7B, COPS8, COPS9, COQ7, COTL1, CPEB1, CPEB3, CPHXL, CPHXL2, CPLX2
15. CPNE1, CPNE2, CPNE3, CPNE7, CPS1, CPSF1, CPSF2, CPSF3, CPSF4, CPSF6, CPSF7, CRABP2, CRADD, CRAMP1, CRBN, CRCP, CREB1, CREB3L3, CREB5, CREBBP, CREBL2, CREBRF, CREBZF, CREM, CRNKL1, CRTC1, CRTC2, CRTC3, CRX, CRY1, CRY2, CRYAA, CRYAB, CSDC2, CSE1L, CSNK1D, CSNK1E, CSNK2A1, CSNK2A2, CSNK2A2IP, CSNK2B, CSRNP1, CSRNP2, CSRNP3, CSRP1, CSRP2, CSRP3, CSTB, CSTF1, CSTF2
16. CSTF2T, CSTF3, CT45A1, CT45A10, CT45A3, CT45A5, CTBP1, CTBP1-DT, CTBP2, CTC1, CTCF, CTCFL, CTDP1, CTDSP1, CTDSP2, CTDSPL, CTNNA1, CTNNA2, CTNNB1, CTNNBIP1, CTNNBL1, CTNND1, CTNND2, CTSG, CUEDC2, CUL2, CUL3, CUL4B, CUL5, CUTC, CUX1, CUX2, CWC15, CWC22, CWC25, CWC27, CXXC1, CXXC5, CYFIP2, CYGB, CYREN, DACH1, DACH2, DACT1, DAG1, DAPK3, DAXX, DAZ1, DAZ2, DAZ3
17. DAZ4, DAZAP1, DAZAP2, DAZL, DBF4, DBF4B, DBP, DBR1, DBX1, DBX2, DCAF1, DCAF12, DCAF13, DCAF16, DCAF17, DCAF6, DCAF7, DCAF8, DCANP1, DCK, DCLK3, DCLRE1A, DCLRE1B, DCLRE1C, DCP1A, DCP1B, DCP2, DCPS, DCTPP1, DCUN1D1, DCUN1D2, DCUN1D3, DCUN1D4, DCUN1D5, DDB1, DDB2, DDIAS, DDIT3, DDN, DDX1, DDX10, DDX11, DDX11L8, DDX12P, DDX17, DDX18, DDX19A, DDX19B, DDX20, DDX21
18. DDX23, DDX24, DDX25, DDX27, DDX28, DDX31, DDX39A, DDX39B, DDX3X, DDX3Y, DDX41, DDX42, DDX46, DDX47, DDX49, DDX5, DDX50, DDX51, DDX52, DDX53, DDX54, DDX55, DDX56, DDX59, DDX6, DEAF1, DEDD, DEDD2, DEF6, DEK, DENND4A, DEPDC1, DERA, DERPC, DES, DESI1, DET1, DFFB, DGCR6, DGCR6L, DGCR8, DGKI, DGKQ, DGKZ, DHRS2, DHX15, DHX16, DHX32, DHX33, DHX36
19. DHX37, DHX38, DHX8, DHX9, DIAPH1, DIAPH3, DIDO1, DIMT1, DIS3, DKC1, DLD, DLGAP5, DLST, DLX1, DLX2, DLX3, DLX4, DLX5, DLX6, DMAP1, DMBX1, DMC1, DMP1, DMRT1, DMRT2, DMRT3, DMRTA1, DMRTA2, DMRTB1, DMRTC2, DMTF1, DMWD, DNA2, DNAAF4, DNAJA1, DNAJB1, DNAJB2, DNAJB6, DNAJC17, DNAJC2, DNAJC21, DNAJC27, DNAJC7, DNAJC8, DNAJC9, DNASE1L3, DND1, DNMT1, DNMT3A, DNMT3B
20. DNMT3L, DNPH1, DNTT, DNTTIP1, DNTTIP2, DOCK10, DOK1, DONSON, DOT1L, DPF1, DPF2, DPF3, DPH1, DPH3, DPP9, DPPA2, DPPA3, DPPA4, DPRX, DPY30, DQX1, DR1, DRAP1, DRG1, DRG2, DRGX, DROSHA, DSCC1, DSG1, DSN1, DTD1, DTL, DTNB, DTNBP1, DTWD1, DTWD2, DTX1, DTX2, DTX3L, DUS1L, DUSP1, DUSP10, DUSP11, DUSP12, DUSP16, DUSP18, DUSP2, DUSP21, DUSP23, DUSP26
21. DUSP29, DUSP3, DUSP4, DUSP5, DUSP8, DUT, DUX1, DUX3, DUX4, DUX4L2, DUX4L3, DUX4L4, DUX4L5, DUX4L6, DUX4L7, DUX4L9, DUX5, DUXA, DUXB, DVL2, DXO, DYNLL1, DYNLT3, DYNLT4, DYRK1A, DYRK1B, DYRK2, DYRK3, DYRK4, DZIP1, E2F1, E2F2, E2F3, E2F4, E2F5, E2F6, E2F7, E2F8, E4F1, EAF1, EAPP, EBF1, EBF2, EBF3, EBF4, EBNA1BP2, ECD, ECPAS, ECSIT, ECT2
22. EDC4, EDF1, EDRF1, EED, EEF1A1, EEF1AKMT2, EEF1D, EEF1E1, EEF2, EEFSEC, EEIG1, EFCAB6, EFTUD2, EGFR, EGLN1, EGLN2, EGLN3, EGR1, EGR2, EGR3, EGR4, EHF, EHMT1, EHMT2, EID1, EID2, EID2B, EID3, EIF1AD, EIF2AK2, EIF3E, EIF3G, EIF3K, EIF4A3, EIF4E, EIF4EBP1, EIF4EBP2, EIF4EBP3, EIF4ENIF1, EIF4G1, EIF5A, EIF5A2, EIF5AL1, EIF6, ELAC1, ELAC2, ELAVL1, ELF1, ELF2, ELF3
23. ELF4, ELF5, ELK1, ELK3, ELK4, ELL, ELL2, ELL3, ELOA, ELOA2, ELOB, ELOC, ELOF1, ELP1, ELP2, ELP3, ELP4, ELP5, ELP6, EME1, EME2, EMG1, EML3, EMP2, EMSY, EMX1, EMX2, EN1, EN2, ENDOV, ENOPH1, ENY2, EOMES, EP300, EP400, EPAS1, EPB41, EPC1, EPC2, EPM2A, EPN1, EPN3, EPOP, EPS15L1, ERCC1, ERCC2, ERCC3, ERCC4, ERCC5, ERCC6
24. ERCC6L2, ERCC8, ERF, ERFL, ERG, ERGIC2, ERH, ERI1, ERICH6, ERRFI1, ERVK-10, ERVK-16, ERVK-19, ERVK-21, ERVK-24, ERVK-25, ERVK-5, ERVK-6, ERVK-7, ERVK-8, ERVK-9, ESCO1, ESCO2, ESF1, ESPL1, ESR1, ESR2, ESRG, ESRP1, ESRP2, ESRRA, ESRRB, ESRRG, ESS2, ESX1, ETAA1, ETHE1, ETS1, ETS2, ETV1, ETV2, ETV3, ETV3L, ETV4, ETV5, ETV6, ETV7, EVC2, EVI5, EVX1
25. EVX2, EWSR1, EXD2, EXO1, EXO5, EXOSC1, EXOSC10, EXOSC2, EXOSC3, EXOSC4, EXOSC5, EXOSC6, EXOSC7, EXOSC8, EXOSC9, EXTL3, EYA1, EYA2, EYA3, EYA4, EZH1, EZH2, EZHIP, F8A3, FAAP100, FAAP20, FAAP24, FABP4, FABP5, FAF1, FAM107A, FAM110C, FAM111A, FAM118B, FAM120B, FAM124B, FAM170A, FAM193B, FAM220A, FAM32A, FAM47E, FAM50A, FAM53A, FAM53B, FAM83G, FAM98B, FAM9A, FAM9B, FAM9C, FAN1
26. FANCA, FANCB, FANCC, FANCD2, FANCE, FANCF, FANCG, FANCI, FANCL, FANCM, FANK1, FAU, FBH1, FBL, FBLL1, FBP2, FBXL17, FBXL19, FBXL21P, FBXL3, FBXL4, FBXL5, FBXO11, FBXO22, FBXO25, FBXO3, FBXO32, FBXO38, FBXO45, FBXO5, FBXO7, FBXW11, FBXW7, FCF1, FEM1B, FEN1, FER, FERD3L, FERMT2, FEV, FEZF1, FEZF2, FGD2, FGF1, FGF12, FGF13, FGF14, FGF2, FGFR1, FH
27. FHIT, FHL1, FHL2, FHL3, FHL5, FIBP, FIGLA, FIGNL1, FILIP1L, FIP1L1, FIRRM, FIZ1, FKBP3, FKBP4, FKBP5, FKBP6, FKTN, FLCN, FLI1, FLII, FLT4, FLYWCH1, FMN1, FMN2, FMR1, FOS, FOSB, FOSL1, FOSL2, FOXA1, FOXA2, FOXA3, FOXB1, FOXB2, FOXC1, FOXC2, FOXD1, FOXD2, FOXD3, FOXD4, FOXD4L1, FOXD4L3, FOXD4L4, FOXD4L5, FOXD4L6, FOXE1, FOXE3, FOXF1, FOXF2, FOXG1
28. FOXH1, FOXI1, FOXI2, FOXI3, FOXJ1, FOXJ2, FOXJ3, FOXK1, FOXK2, FOXL1, FOXL2, FOXL3, FOXM1, FOXN1, FOXN2, FOXN3, FOXN4, FOXO1, FOXO3, FOXO4, FOXO6, FOXP1, FOXP2, FOXP3, FOXP4, FOXQ1, FOXR1, FOXR2, FOXS1, FRA10AC1, FRG1, FRG2, FRG2B, FRG2C, FRK, FSAF1, FSBP, FSD1, FSD2, FST, FSTL3, FTO, FTSJ1, FTSJ3, FUBP1, FUBP3, FUNDC2, FUS, FYB1, FYN
29. FYTTD1, FZR1, G2E3, G3BP1, GABPA, GABPB1, GABPB2, GADD45A, GADD45GIP1, GAPDH, GAR1, GARIN3, GATA1, GATA2, GATA3, GATA4, GATA5, GATA6, GATAD1, GATAD2A, GATAD2B, GBP4, GBX1, GBX2, GCAT, GCFC2, GCH1, GCHFR, GCK, GCKR, GCM1, GCM2, GCNA, GEMIN2, GEMIN4, GEMIN5, GEMIN6, GEMIN7, GEMIN8, GEN1, GET3, GFI1, GFI1B, GID8, GINS1, GINS2, GINS3, GINS4, GK, GLE1
30. GLI1, GLI2, GLI3, GLI4, GLIS1, GLIS3, GLRX2, GLYR1, GMEB1, GMEB2, GMNC, GMNN, GNA13, GNAI1, GNAQ, GNB1L, GNL2, GNL3, GNL3L, GON4L, GON7, GPATCH2, GPATCH3, GPBP1, GPBP1L1, GPER1, GPKOW, GPN1, GPR158, GPR50, GPR88, GPRASP3, GPS1, GPS2, GRAP2, GRB2, GRHL1, GRHL2, GRHL3, GRK5, GRWD1, GSC, GSC2, GSK3B, GSKIP, GSTP1, GSTT2, GSX1, GSX2, GTDC1
31. GTF2A1, GTF2A1L, GTF2A2, GTF2B, GTF2E1, GTF2E2, GTF2F1, GTF2F2, GTF2H1, GTF2H2, GTF2H2C, GTF2H3, GTF2H4, GTF2H5, GTF2I, GTF2IRD1, GTF2IRD2, GTF2IRD2B, GTF3A, GTF3C1, GTF3C2, GTF3C3, GTF3C4, GTF3C5, GTF3C6, GTPBP10, GTPBP4, GVINP1, GYG1, GYG2, GZF1, H1-0, H1-1, H1-10, H1-2, H1-3, H1-4, H1-5, H1-6, H1-7, H1-8, H1-9P, H2AB1, H2AB3, H2AC1, H2AC12, H2AC14, H2AC15, H2AC18, H2AC20
32. H2AC21, H2AC25, H2AC4, H2AC6, H2AC7, H2AJ, H2AL3, H2AX, H2AZ1, H2AZ2, H2BC1, H2BC11, H2BC12, H2BC12L, H2BC13, H2BC14, H2BC15, H2BC17, H2BC18, H2BC19P, H2BC20P, H2BC21, H2BC26, H2BC3, H2BC5, H2BC7, H2BC9, H2BK1, H2BN1, H2BW2, H3-3A, H3-4, H3-5, H3-7, H3C11, H3C15, H3Y1, H3Y2, H4C4, H4C7, HABP4, HAND1, HAND2, HAP1, HAPSTR1, HAPSTR2, HARBI1, HASPIN, HAT1, HAX1
33. HBP1, HCFC1, HCFC1R1, HCFC2, HDAC1, HDAC10, HDAC11, HDAC2, HDAC3, HDAC4, HDAC5, HDAC6, HDAC7, HDAC8, HDAC9, HDGF, HDGFL2, HDGFL3, HDLBP, HDX, HEATR1, HELB, HELLS, HELQ, HELT, HELZ, HEMGN, HEMK2, HERC2, HERV-K104, HERVK, HES1, HES2, HES3, HES4, HES5, HES6, HES7, HESX1, HEXD, HEXIM1, HEXIM2, HEY1, HEY2, HEYL, HHEX, HIC1, HIC2, HIF1A, HIF1AN
34. HIF3A, HIKESHI, HINFP, HINT1, HINT3, HIP1, HIPK1, HIPK2, HIPK3, HIRA, HIRIP3, HIVEP1, HIVEP2, HIVEP3, HJURP, HLF, HLTF, HLX, HMBOX1, HMG20A, HMG20B, HMGA1, HMGA2, HMGB1, HMGB1P1, HMGB2, HMGB3, HMGB4, HMGN1, HMGN2, HMGN3, HMGN4, HMGN5, HMGXB3, HMGXB4, HMX1, HMX2, HMX3, HNF1A, HNF1B, HNF4A, HNF4G, HNRNPA0, HNRNPA1, HNRNPA1L2, HNRNPA2B1, HNRNPA3, HNRNPAB, HNRNPC, HNRNPCL1
35. HNRNPCL2, HNRNPCL3, HNRNPCL4, HNRNPD, HNRNPDL, HNRNPF, HNRNPH1, HNRNPH2, HNRNPH3, HNRNPK, HNRNPL, HNRNPM, HNRNPR, HNRNPU, HNRNPUL1, HNRNPUL2, HOMEZ, HOPX, HORMAD1, HORMAD2, HOXA1, HOXA10, HOXA11, HOXA13, HOXA2, HOXA3, HOXA4, HOXA5, HOXA6, HOXA7, HOXA9, HOXB1, HOXB13, HOXB2, HOXB3, HOXB4, HOXB5, HOXB6, HOXB7, HOXB8, HOXB9, HOXC10, HOXC11, HOXC12, HOXC13, HOXC4, HOXC5, HOXC6, HOXC8, HOXC9
36. HOXD1, HOXD10, HOXD11, HOXD12, HOXD13, HOXD3, HOXD4, HOXD8, HOXD9, HP1BP3, HPF1, HPSE, HR, HROB, HSBP1, HSF1, HSF2, HSF4, HSF5, HSFX2, HSFX3, HSFX4, HSFY2, HSH2D, HSP90AA1, HSP90AB1, HSPA12A, HSPA1A, HSPA4L, HSPA8, HSPA9, HSPB1, HSPB2, HSPB3, HSPB6, HSPB7, HSPB8, HSPB9, HTATSF1, HTT, HUS1, HUWE1, HYPK, ICE1, ICE2, ID1, ID2, ID3, ID4, IER2
37. IER5, IFFO1, IFI16, IFI35, IFIH1, IGF2BP1, IGF2BP2, IGF2BP3, IGFBP3, IGFBP5, IGFN1, IGHMBP2, IK, IKBKB, IKBKE, IKBKG, IKZF1, IKZF2, IKZF3, IKZF4, IKZF5, IL15, IL16, IL1A, IL33, IL37, ILDR2, ILF2, ILF3, ILK, ILRUN, IMP3, IMP4, IMPDH1, IMPDH2, IMUP, INAVA, INCA1, INCENP, ING1, ING2, ING3, ING4, ING5, INIP, INKA1, INKA2, INO80, INO80B, INO80C
38. INO80D, INO80E, INPP4A, INPP5E, INPPL1, INSM1, INSM2, INTS1, INTS10, INTS11, INTS12, INTS13, INTS14, INTS15, INTS2, INTS3, INTS4, INTS5, INTS6, INTS7, INTS8, INTS9, INVS, IP6K1, IP6K2, IPMK, IPO11, IPO13, IPO4, IPO5, IPO7, IPO8, IPO9, IPPK, IQGAP1, IQSEC1, IRAK1, IRAK1BP1, IRAK3, IRF1, IRF2, IRF2BP1, IRF2BP2, IRF2BPL, IRF3, IRF4, IRF5, IRF6, IRF7, IRF8
39. IRF9, IRS1, IRX1, IRX2, IRX3, IRX4, IRX5, IRX6, ISCU, ISG20, ISG20L2, ISL1, ISL2, ISOC2, ISX, ISY1, ITCH, ITGB1BP1, ITGB3BP, ITK, ITPKC, IVNS1ABP, IWS1, JADE1, JAK2, JARID2, JAZF1, JDP2, JMJD1C, JMJD6, JMJD7, JMY, JPT1, JPT2, JRK, JRKL, JUN, JUNB, JUND, JUP, KANK1, KANSL1, KANSL2, KANSL3, KARS1, KASH5, KAT14, KAT2A, KAT2B, KAT5
40. KAT6A, KAT6B, KAT7, KAT8, KATNBL1, KAZN, KBTBD6, KBTBD7, KCNIP3, KCTD1, KCTD10, KCTD13, KCTD15, KCTD19, KCTD5, KDM1A, KDM1B, KDM2A, KDM2B, KDM3A, KDM3B, KDM4A, KDM4B, KDM4C, KDM4D, KDM4E, KDM4F, KDM5A, KDM5B, KDM5C, KDM5D, KDM6A, KDM6B, KDM7A, KDM8, KEAP1, KHDC3L, KHDC4, KHDRBS1, KHDRBS2, KHDRBS3, KHSRP, KIF14, KIF18A, KIF18B, KIF20B, KIF22, KIF23, KIF2C, KIFC1
41. KIN, KLF1, KLF10, KLF11, KLF12, KLF13, KLF14, KLF15, KLF16, KLF17, KLF18, KLF2, KLF3, KLF4, KLF5, KLF6, KLF7, KLF8, KLF9, KLHDC10, KLHDC2, KLHL15, KLHL20, KLHL22, KLHL7, KLK6, KLKP1, KLLN, KMT2A, KMT2B, KMT2C, KMT2D, KMT5A, KMT5B, KMT5C, KNL1, KNOP1, KNSTRN, KNTC1, KPNA1, KPNA2, KPNA3, KPNA4, KPNA7, KRR1, KRT14, KRT18, KRT8, L1RE1, L3MBTL1
42. L3MBTL2, L3MBTL3, L3MBTL4, LACC1, LAGE3, LANCL2, LARP6, LARP7, LAS1L, LATS2, LBH, LBR, LBX1, LBX2, LCOR, LCORL, LDB1, LDB2, LDOC1, LEF1, LEO1, LETMD1, LEUTX, LGALS12, LGALS14, LGALS3, LGALS7B, LGALS9, LHPP, LHX1, LHX2, LHX3, LHX4, LHX5, LHX6, LHX8, LHX9, LIAT1, LIG1, LIG4, LIMD1, LIMD2, LIMK1, LIMK2, LIMS2, LIN28A, LIN28B, LIN54, LIN9, LINC-PINT
43. LINC02914, LITAF, LLPH, LMCD1, LMNA, LMO1, LMO2, LMX1A, LMX1B, LORICRIN, LOXL2, LOXL3, LPIN2, LPIN3, LPP, LPXN, LRP1, LRPPRC, LRR1, LRRC10, LRRC34, LRRFIP1, LRWD1, LSG1, LSM10, LSM11, LSM2, LSM3, LSM4, LSM5, LSM6, LSM7, LSM8, LTO1, LUC7L2, LUZP1, LUZP4, LYAR, LYL1, LYN, LYRM1, LYRM4, MAB21L1, MAB21L2, MACC1, MACROD1, MACROD2, MACROH2A1, MACROH2A2, MAD1L1
44. MAD2L1, MAD2L1BP, MAD2L2, MAEA, MAEL, MAF, MAF1, MAFA, MAFB, MAFF, MAFG, MAFIP, MAFK, MAGEA1, MAGEA10, MAGEA11, MAGEA2B, MAGEC2, MAGED1, MAGEE1, MAGEL2, MAGI3, MAGOH, MAGOHB, MAK, MAK16, MALT1, MAMLD1, MAMSTR, MAP1S, MAP2K1, MAP2K4, MAP2K6, MAP2K7, MAP3K2, MAP3K20, MAPK1, MAPK10, MAPK11, MAPK12, MAPK14, MAPK15, MAPK3, MAPK4, MAPK6, MAPK7, MAPK8, MAPK8IP1, MAPK9, MAPKAP1
45. MAPKAPK2, MAPKAPK3, MAPKAPK5, MAPKBP1, MARCHF6-DT, MARS1, MARVELD1, MASTL, MAU2, MAX, MAZ, MBD1, MBD2, MBD3, MBD3L1, MBD3L2, MBD4, MBD5, MBD6, MBIP, MBLAC1, MBNL1, MBNL2, MBNL3, MBTD1, MCC, MCIDAS, MCL1, MCM10, MCM2, MCM3, MCM3AP, MCM4, MCM5, MCM6, MCM7, MCM8, MCM9, MCMBP, MCRIP1, MCRIP2, MCRS1, MDC1, MDFI, MDFIC, MDM1, MDM2, MDM4, MDN1, MEAF6
46. MECOM, MECP2, MECR, MED1, MED10, MED11, MED12, MED12L, MED13, MED13L, MED14, MED15, MED16, MED17, MED18, MED19, MED20, MED21, MED22, MED23, MED24, MED25, MED26, MED27, MED28, MED29, MED30, MED31, MED4, MED6, MED7, MED8, MED9, MEF2A, MEF2B, MEF2C, MEF2D, MEFV, MEIOB, MEIOC, MEIOSIN, MEIS1, MEIS2, MEIS3, MEIS3P1, MEIS3P2, MEN1, MEOX1, MEOX2, MEPCE
47. MESP1, MESP2, METTL1, METTL13, METTL14, METTL16, METTL18, METTL21C, METTL22, METTL23, METTL3, METTL4, METTL5, METTL6, MEX3A, MEX3B, MEX3C, MEX3D, MFAP1, MFAP3L, MGA, MGMT, MICAL2, MICAL3, MID1IP1, MIDEAS, MIDN, MIER1, MIER2, MIER3, MIF4GD, MINDY3, MIR155HG, MIR9-1HG, MIS18A, MIS18BP1, MITF, MIXL1, MKI67, MKKS, MKLN1, MKNK1, MKNK2, MKRN2, MKRN3, MKX, MLF1, MLF2, MLH1, MLH3
48. MLIP, MLKL, MLLT1, MLLT10, MLLT11, MLLT3, MLLT6, MLXIP, MLXIPL, MMP2, MMP3, MMS19, MMS22L, MN1, MNAT1, MND1, MNDA, MNS1, MNT, MNX1, MOB1B, MOB2, MOK, MORC1, MORC2, MORC3, MORC4, MORF4L1, MORF4L2, MORN2, MOV10, MPG, MPHOSPH10, MPHOSPH6, MPHOSPH8, MPLKIP, MRE11, MRFAP1, MRGBP, MRI1, MRNIP, MRO, MRTFA, MRTFB, MRTO4, MSC, MSGN1, MSH2, MSH6, MSI1
49. MSL1, MSL2, MSL3, MSL3B, MSRA, MSRB1, MSX1, MSX2, MT-RNR1, MT-RNR2, MTA1, MTA2, MTA3, MTAP, MTDH, MTF1, MTF2, MTOR, MTPN, MTREX, MTUS1, MUS81, MUSTN1, MUTYH, MVB12A, MVP, MX2, MXD1, MXD3, MXD4, MXI1, MXRA8, MYB, MYBBP1A, MYBL1, MYBL2, MYC, MYCBP, MYCBP2, MYCL, MYCLP1, MYCN, MYCNOS, MYCT1, MYD88, MYEF2, MYF5, MYF6, MYG1, MYNN
50. MYO18A, MYO18B, MYO1C, MYO6, MYOCD, MYOD1, MYOG, MYOZ1, MYPN, MYPOP, MYSM1, MYT1, MYT1L, MZF1, N4BP1, NAA10, NAA11, NAA15, NAA20, NAA30, NAA38, NAA40, NAA50, NAB1, NAB2, NABP1, NABP2, NACA, NACA2, NACAD, NACC1, NACC2, NAF1, NAIF1, NAMPT, NANOG, NANOGNB, NANOGP1, NANOGP8, NANOS3, NAP1L1, NAP1L2, NAP1L3, NAP1L4, NAP1L5, NAPEPLD, NARF, NASP, NAT10, NAV2
51. NBN, NCAPD2, NCAPD3, NCAPG, NCAPG2, NCAPH, NCAPH2, NCBP1, NCBP2, NCBP3, NCK1, NCKIPSD, NCL, NCOA1, NCOA2, NCOA3, NCOA4, NCOA5, NCOA6, NCOA7, NCOR1, NCOR2, NDC1, NDC80, NDN, NDRG1, NDUFA13, NDUFAF3, NEDD4, NEDD8, NEDD9, NEIL1, NEIL2, NEIL3, NEK1, NEK11, NEK2, NEK6, NEK7, NEK9, NELFA, NELFB, NELFCD, NELFE, NEMF, NEPRO, NET1, NEUROD1, NEUROD2, NEUROD4
52. NEUROD6, NEUROG1, NEUROG2, NEUROG3, NEXMIF, NF1, NF2, NFAT5, NFATC1, NFATC2, NFATC2IP, NFATC3, NFATC4, NFE2, NFE2L2, NFE2L3, NFE4, NFIA, NFIB, NFIC, NFIL3, NFILZ, NFIX, NFKB1, NFKB2, NFKBIA, NFKBIB, NFKBID, NFKBIL1, NFKBIZ, NFRKB, NFS1, NFX1, NFYA, NFYB, NFYC, NGDN, NGRN, NHEJ1, NHERF2, NHLH1, NHLH2, NHLRC1, NHP2, NICN1, NIF3L1, NIFK, NIP7, NIPBL, NKAP
53. NKAPL, NKRF, NKX1-1, NKX1-2, NKX2-1, NKX2-2, NKX2-3, NKX2-4, NKX2-5, NKX2-6, NKX2-8, NKX3-1, NKX3-2, NKX6-1, NKX6-2, NKX6-3, NLE1, NLK, NLRP1, NLRP2B, NLRP3, NLRP5, NMD3, NME1, NME7, NMES1, NMI, NMNAT1, NMRAL1, NOB1, NOBOX, NOC2L, NOC3L, NOC4L, NOCT, NOL10, NOL11, NOL12, NOL3, NOL4, NOL6, NOL7, NOL8, NOL9, NOLC1, NOM1, NONO, NOP10, NOP14, NOP16
54. NOP2, NOP53, NOP56, NOP58, NOPCHAP1, NOSIP, NOTCH2, NOTCH3, NOTCH4, NOTO, NOVA1, NOVA2, NOX4, NPAP1, NPAS1, NPAS2, NPAS3, NPAS4, NPAT, NPEPPS, NPHP4, NPIPA1, NPIPB2, NPLOC4, NPM1, NPM2, NPM3, NR0B1, NR0B2, NR1D1, NR1D2, NR1H2, NR1H3, NR1H4, NR1I2, NR1I3, NR2C1, NR2C2, NR2C2AP, NR2E1, NR2E3, NR2F1, NR2F2, NR2F6, NR3C1, NR3C2, NR4A1, NR4A2, NR4A3, NR5A1
55. NR5A2, NR6A1, NRBF2, NRDE2, NRF1, NRIP1, NRIP2, NRL, NSA2, NSD1, NSD2, NSD3, NSFL1C, NSL1, NSMCE1, NSMCE2, NSMCE3, NSMCE4A, NSMF, NSRP1, NSUN2, NSUN5, NTAQ1, NTHL1, NTMT1, NTMT2, NUAK1, NUB1, NUBP1, NUBP2, NUCKS1, NUDC, NUDCD1, NUDT1, NUDT16, NUDT16L1, NUDT21, NUDT3, NUDT5, NUDT6, NUF2, NUFIP1, NUFIP2, NUMA1, NUP107, NUP133, NUP153, NUP155, NUP160, NUP188
56. NUP205, NUP210, NUP214, NUP35, NUP37, NUP42, NUP43, NUP50, NUP54, NUP58, NUP62, NUP85, NUP88, NUP93, NUP98, NUPR1, NUPR2, NUSAP1, NUTF2, NUTM1, NVL, NXF1, NXF2B, NXF3, NXF5, NXN, NXT1, NXT2, OARD1, OAS1, OAS3, OASL, OAZ2, OAZ3, ODAM, OFD1, OGA, OGDH, OGFOD1, OGFR, OGG1, OGT, OIP5, OLA1, OLFM2, OLIG1, OLIG2, OLIG3, ONECUT1, ONECUT2

Category: Nucleus (part 1 of 2)